Pathway figure: Signaling pathways in hepatocyte polarity
Paper: Structural and functional hepatocyte polarity and liver disease. Paul Gissen, et al. J Hepatol. 2015 Oct;63(4):1023-1037. PMC4582071, Fig. 4
Text mining of the figure suggests these Homo sapiens genes: PRKAA2, PRKAB1, STK11, PRKAB2, PRKAR2A, PRKAA1, PRKACA, MFAP1, PRKACB, PRKAG3, PRKAR1B, PRKAG2, PRKAR1A, PRKAG1, PRKACG, PRKAR2B

Caption: Signaling pathways in hepatocyte polarity. The relation between LKB1, AMPK and hepatocellular polarization is schematized based on experimental observations in sandwich cultured mouse hepatocytes (adapted from Homolya et al., 2014) . AMPK activation inhibits processes which utilize ATP with the exception of polarization machinery. In addition, protein catabolism is enhanced. How LKB1 participates in polarization and apical trafficking of ABCB11 and other ABC transporters is not known; however, the process is associated with AMPK activation and canalicular network formation. Taurocholate stimulates microtubular-dependent trafficking by activating the cAMP-Epac pathway, whereas, in Lkb1−/− mice, the stimulating effect of taurocholate and Epac is prevented; however, cAMP activation restores intracellular trafficking by a PKA-dependent mechanism which is independent of AMPK. PP2C-protein phosphatase 2C removes phosphate from phosphor-AMPK. AICAR activates AMPK in a manner similar to cAMP.
